Compound: N-Cyclopropylammeline
KEGG compound C14148
Also called: 2-Hydroxy-4-amino-6-(cyclopropylamino)-1,3,5-triazine

Properties
Formula: C6H9N5O
Exact mass: 167.0807
Mol weight: 167.1686

Reactions
Cyromazine + H2O <=> N-Cyclopropylammeline + Ammonia (R06970, EC 3.5.4.-)
N-Cyclopropylammeline + H2O <=> N-Cyclopropylammelide + Ammonia (R06971, EC 3.5.4.-)

Pathways
Atrazine degradation (map00791)
Microbial metabolism in diverse environments (map01120)

Cross-references
PubChem: 7846960
ChEBI: 34869
NIKKAJI: J2.788.052E
